A KEGG ortholog group

Reactions catalysed
  D-Glyceraldehyde 3-phosphate + L-Arginine <=> L-N2-(2-Carboxyethyl)arginine + Orthophosphate (R05465)

Pathways
  Clavulanic acid biosynthesis (map00331)
  Metabolic pathways (map01100)
  Biosynthesis of secondary metabolites (map01110)

Modules
  Clavaminate biosynthesis, arginine + glyceraldehyde-3P => clavaminate (M00674)

Functional classification
  Enzymes > 2. Transferases > 2.5  Transferring alkyl or aryl groups, other than methyl groups > 2.5.1  Transferring alkyl or aryl groups, other than methyl groups (only sub-subclass identified to date) > 2.5.1.66  this ortholog

Name of this ortholog: N2-(2-carboxyethyl)arginine synthase
KEGG ortholog K12673
Symbol: ceaS
EC: 2.5.1.66

Cross-references
  GO: 0033848

References
  Caines ME et al. Crystal structure and mechanistic implications of N2-(2-carboxyethyl)arginine synthase, the first enzyme in the clavulanic acid biosynthesis pathway. J Biol Chem 279:5685-92 (2004) doi:10.1074/jbc.M310803200
  Tahlan K et al. Two sets of paralogous genes encode the enzymes involved in the early stages of clavulanic acid and clavam metabolite biosynthesis in Streptomyces clavuligerus. Antimicrob Agents Chemother 48:930-9 (2004) doi:10.1128/AAC.48.3.930-939.2004
